Furfural (cpd09978) in ModelSEED biochemistry

formula C5H4O2, charge 0, mass 96.0; SMILES O=Cc1ccco1; InChIKey HYBBIBNJHNGZAN-UHFFFAOYSA-N

Synonyms: 2-Furaldehyde; 2-furfuraldehyde

KEGG C14279; MetaCyc CPD0-2357

Formed in:
- NAD + furfuryl alcohol <=> NADH + H+ + Furfural (rxn23384, EC 1.1.1.1)
- furfuryl alcohol + NAD-P-OR-NOP <=> H+ + Furfural + NADH-P-OR-NOP (rxn23388, EC 1.1.1.-)
- NADP + furfuryl alcohol <=> NADPH + H+ + Furfural (rxn37178, EC 1.1.1.-)
- Furfural [inside] <=> Furfural [outside] (rxn39195)
- 2-(dihydroxymethyl)furan => H2O + Furfural (rxn43364)
Consumed in:
- H2O + O2 + Furfural => H2O2 + H+ + 2-Furoate (rxn23385)